Curated chemical-gene interactions, Comparative Toxicogenomics Database
Organism: Mus musculus

The compound results in increased activity of protein:
- Fyn (PMID 20850416)

Interactions in context:
- AHR gene mutant form results in decreased susceptibility to [Particulate Matter co-treated with the compound] (PMID 38310335)
- [Particulate Matter co-treated with the compound] results in increased activity of AHR protein (PMID 38310335)
- [Particulate Matter co-treated with the compound] results in increased expression of EDN1 mRNA (PMID 38310335)
- [Particulate Matter co-treated with the compound] results in increased expression of EDN1 protein (PMID 38310335)
- [the compound results in increased activity of FYN protein] which results in increased secretion of VEGFA protein (PMID 20850416)
- [Hydroxyurea results in increased abundance of the compound] promotes the reaction [4-hydroxy-2-nonenal binds to GAPDH protein] (PMID 23696560)
- [Particulate Matter co-treated with the compound] results in increased expression of NOS2 mRNA (PMID 38310335)
- [Particulate Matter co-treated with the compound] results in decreased expression of NOS3 mRNA (PMID 38310335)
- PTMA protein inhibits the reaction [Dexamethasone results in increased chemical synthesis of the compound] (PMID 9147362)
- [Particulate Matter co-treated with the compound] results in increased expression of VCAM1 protein alternative form (PMID 38310335)

Effects on cell and tissue processes:
- AHR gene mutant form inhibits the reaction [[[Particulate Matter co-treated with the compound] results in increased cellular response to nitrosative stress] which results in increased abundance of 3-nitrotyrosine], in Lung (PMID 38310335)
- [[Particulate Matter co-treated with the compound] results in increased cellular response to nitrosative stress] which results in increased abundance of 3-nitrotyrosine, in Lung (PMID 38310335)
- AHR gene mutant form inhibits the reaction [[Particulate Matter co-treated with the compound] affects relaxation of vascular associated smooth muscle], in Aorta, Endothelium, Vascular (PMID 38310335)
- [Particulate Matter co-treated with the compound] affects relaxation of vascular associated smooth muscle, in Aorta, Endothelium, Vascular (PMID 38310335)
- AAD-2004 inhibits the reaction [[SOD1 gene mutant form results in increased superoxide metabolic process] which results in increased abundance of the compound], in Spinal Cord (PMID 22537108)

Compound: Free Radicals (MeSH D005609)
